A pathway in Homo sapiens.

How the pathway is wired:
- [Glycosphingolipid metabolism] -> LacCer
- LacCer => iGB3 (catalysed by α1–3GalT; PMID 21942574)
- iGB3 => iGB4 (catalysed by β3GalNAcT; PMID 21942574)
- iGB3 => Cytolipin R (dashed line)
- iGB3 => Galalpha1-3(GlcNAcbeta1-6) Galbeta1-4Glcbeta-Cer (dashed line)
- iGB3 => Galalpha1-3(Fucalpha1-2) Galbeta1-4Glcbeta-Cer (dashed line)
- iGB3 => Fucalpha1-2Galalpha 1-3Galbeta1-4Glcbeta-Cer (dashed line)
- iGB3 => Galalpha1-3Galalpha 1-3Galbeta1-4Glcbeta-Cer (dashed line)
- iGB3 => Galalpha1-3(GalNAcbeta1-4) Galbeta1-4Glcbeta-Cer (dashed line)
- iGB4 => iGB5 (catalysed by β3GalT-V (B3GALT5); PMID 21942574)
- iGB5 => NeuAcα2-IGB5 (dashed line)
- Cytolipin R => Galbeta1-3GalNAcbeta1-3 Galalpha1-3Galbeta1-4 Glcbeta-Cer (dashed line)
- Cytolipin R => HSO3-3GalNAcbeta1-3 Galalpha1-3Galbeta1-4 Glcbeta-Cer (dashed line)
- Cytolipin R => Forssman-like iGb4 (dashed line)
- Cytolipin R => GalNAcbeta1-3Galalpha1-3 (GlcNAcbeta1-6)Galbeta1-4 Glcbeta-Cer (dashed line)
- Galbeta1-3GalNAcbeta1-3 Galalpha1-3Galbeta1-4 Glcbeta-Cer => NeuAcalpha2-3Galbeta1-3 GalNAcbeta1-3Galalpha1-3 Galbeta1-4Glcbeta-Cer (dashed line)
- Galbeta1-3GalNAcbeta1-3 Galalpha1-3Galbeta1-4 Glcbeta-Cer => 417 (dashed line)
- Galbeta1-3GalNAcbeta1-3 Galalpha1-3Galbeta1-4 Glcbeta-Cer => HSO3-3Galbeta1-3GalNAcbeta1-3 Galalpha1-3Galbeta1-4Glcbeta-Cer (dashed line)
- Galbeta1-3GalNAcbeta1-3 Galalpha1-3Galbeta1-4 Glcbeta-Cer => Galalpha1-3Galbeta1-3 GalNAcbeta1-3Galalpha1-3 Galbeta1-4Glcbeta-Cer (dashed line)
- Galbeta1-3GalNAcbeta1-3 Galalpha1-3Galbeta1-4 Glcbeta-Cer => Fucalpha1-2Galbeta1-3 GalNAcbeta1-3Galalpha1-3 Galbeta1-4Glcbeta-Cer (dashed line)
- Galalpha1-3Galbeta1-3 GalNAcbeta1-3Galalpha1-3 Galbeta1-4Glcbeta-Cer => Galalpha1-3(Fucalpha1-2) Galbeta1-3GalNAcbeta1-3 Galalpha1-3Galbeta1-4Glcbeta-Cer (dashed line)
- Fucalpha1-2Galbeta1-3 GalNAcbeta1-3Galalpha1-3 Galbeta1-4Glcbeta-Cer => Galalpha1-3(Fucalpha1-2) Galbeta1-3GalNAcbeta1-3 Galalpha1-3Galbeta1-4Glcbeta-Cer (dashed line)
- Forssman-like iGb4 => GalNAcalpha1-3GalNAcbeta1-3 Galalpha1-3(GlcNAcbeta1-6) Galbeta1-4Glcbeta-Cer (dashed line)
- GalNAcalpha1-3GalNAcbeta1-3 Galalpha1-3(GlcNAcbeta1-6) Galbeta1-4Glcbeta-Cer => GalNAcalpha1-3GalNAcbeta1-3 Galalpha1-3(Galbeta1-4 GlcNAcbeta1-6)Galbeta1-4Glcbeta-Cer (dashed line)
- GalNAcalpha1-3GalNAcbeta1-3 Galalpha1-3(Galbeta1-4 GlcNAcbeta1-6)Galbeta1-4Glcbeta-Cer => GalNAcalpha1-3GalNAcbeta1-3 Galalpha1-3(NeuAcalpha2-3 Galbeta1-4GlcNAcbeta1-6)Galbeta1-4Glcbeta-Cer (dashed line)
- GalNAcalpha1-3GalNAcbeta1-3 Galalpha1-3(Galbeta1-4 GlcNAcbeta1-6)Galbeta1-4Glcbeta-Cer => GalNAcalpha1-3GalNAcbeta1-3 Galalpha1-3(GalNAcbeta1-4 Galbeta1-4GlcNAcbeta1-6)Galbeta1-4Glcbeta-Cer (dashed line)
- GalNAcalpha1-3GalNAcbeta1-3 Galalpha1-3(NeuAcalpha2-3 Galbeta1-4GlcNAcbeta1-6)Galbeta1-4Glcbeta-Cer => GalNAcalpha1-3GalNAcbeta1-3 Galalpha1-3(NeuAcalpha2-3 (GalNAcbeta1-4)Galbeta1-4 GlcNAcbeta1-6)Galbeta1-4Glcbeta-Cer (dashed line)
- GalNAcalpha1-3GalNAcbeta1-3 Galalpha1-3(GalNAcbeta1-4 Galbeta1-4GlcNAcbeta1-6)Galbeta1-4Glcbeta-Cer => GalNAcalpha1-3GalNAcbeta1-3 Galalpha1-3(NeuAcalpha2-3 (GalNAcbeta1-4)Galbeta1-4 GlcNAcbeta1-6)Galbeta1-4Glcbeta-Cer (dashed line)
- GalNAcbeta1-3Galalpha1-3 (GlcNAcbeta1-6)Galbeta1-4 Glcbeta-Cer => GalNAcalpha1-3GalNAcbeta1-3 Galalpha1-3(GlcNAcbeta1-6) Galbeta1-4Glcbeta-Cer (dashed line)
- GalNAcbeta1-3Galalpha1-3 (GlcNAcbeta1-6)Galbeta1-4 Glcbeta-Cer => GalNAcbeta1-3Galalpha1-3 (Galbeta1-4GlcNAcbeta1-6) Galbeta1-4Glcbeta-Cer (dashed line)
- GalNAcbeta1-3Galalpha1-3 (Galbeta1-4GlcNAcbeta1-6) Galbeta1-4Glcbeta-Cer => GalNAcalpha1-3GalNAcbeta1-3 Galalpha1-3(Galbeta1-4 GlcNAcbeta1-6)Galbeta1-4Glcbeta-Cer (dashed line)
- GalNAcbeta1-3Galalpha1-3 (Galbeta1-4GlcNAcbeta1-6) Galbeta1-4Glcbeta-Cer => GalNAcbeta1-3Galalpha1-3 (NeuAcalpha2-3Galbeta1-4 GlcNAcbeta1-6)Galbeta1-4Glcbeta-Cer (dashed line)
- GalNAcbeta1-3Galalpha1-3 (Galbeta1-4GlcNAcbeta1-6) Galbeta1-4Glcbeta-Cer => GalNAcbeta1-3Galalpha1-3 (GalNAcbeta1-4Galbeta1-4 GlcNAcbeta1-6)Galbeta1-4Glcbeta-Cer (dashed line)
- GalNAcbeta1-3Galalpha1-3 (NeuAcalpha2-3Galbeta1-4 GlcNAcbeta1-6)Galbeta1-4Glcbeta-Cer => GalNAcalpha1-3GalNAcbeta1-3 Galalpha1-3(NeuAcalpha2-3 Galbeta1-4GlcNAcbeta1-6)Galbeta1-4Glcbeta-Cer (dashed line)
- GalNAcbeta1-3Galalpha1-3 (NeuAcalpha2-3Galbeta1-4 GlcNAcbeta1-6)Galbeta1-4Glcbeta-Cer => GalNAcalpha1-3GalNAcbeta1-3 Galalpha1-3(GalNAcbeta1-4 Galbeta1-4GlcNAcbeta1-6)Galbeta1-4Glcbeta-Cer (dashed line)
- GalNAcbeta1-3Galalpha1-3 (NeuAcalpha2-3Galbeta1-4 GlcNAcbeta1-6)Galbeta1-4Glcbeta-Cer => NeuAcalpha2-3(GalNAcbeta1-4) Galbeta1-4GlcNAcbeta1-6 (GalNAcbeta1-3Galalpha1-3)Galbeta1-4Glcbeta-Cer (dashed line)
- NeuAcalpha2-3(GalNAcbeta1-4) Galbeta1-4GlcNAcbeta1-6 (GalNAcbeta1-3Galalpha1-3)Galbeta1-4Glcbeta-Cer => GalNAcalpha1-3GalNAcbeta1-3 Galalpha1-3(NeuAcalpha2-3 (GalNAcbeta1-4)Galbeta1-4 GlcNAcbeta1-6)Galbeta1-4Glcbeta-Cer (dashed line)
- GalNAcbeta1-3Galalpha1-3 (GalNAcbeta1-4Galbeta1-4 GlcNAcbeta1-6)Galbeta1-4Glcbeta-Cer => NeuAcalpha2-3(GalNAcbeta1-4) Galbeta1-4GlcNAcbeta1-6 (GalNAcbeta1-3Galalpha1-3)Galbeta1-4Glcbeta-Cer (dashed line)
- Galalpha1-3(GlcNAcbeta1-6) Galbeta1-4Glcbeta-Cer => GalNAcbeta1-3Galalpha1-3 (GlcNAcbeta1-6)Galbeta1-4 Glcbeta-Cer (dashed line)
- Galalpha1-3(GlcNAcbeta1-6) Galbeta1-4Glcbeta-Cer => Galalpha1-3(Galbeta1-4 GlcNAcbeta1-6)Galbeta1-4 Glcbeta-Cer (dashed line)
- Galalpha1-3(Galbeta1-4 GlcNAcbeta1-6)Galbeta1-4 Glcbeta-Cer => GalNAcbeta1-3Galalpha1-3 (Galbeta1-4GlcNAcbeta1-6) Galbeta1-4Glcbeta-Cer (dashed line)
- Galalpha1-3(Galbeta1-4 GlcNAcbeta1-6)Galbeta1-4 Glcbeta-Cer => Galalpha1-3(GalNAcbeta1-4 Galbeta1-4GlcNAcbeta1-6) Galbeta1-4Glcbeta-Cer (dashed line)
- Galalpha1-3(Galbeta1-4 GlcNAcbeta1-6)Galbeta1-4 Glcbeta-Cer => Galalpha1-3(NeuAcalpha2-3 Galbeta1-4GlcNAcbeta1-6) Galbeta1-4Glcbeta-Cer (dashed line)
- Galalpha1-3(GalNAcbeta1-4 Galbeta1-4GlcNAcbeta1-6) Galbeta1-4Glcbeta-Cer => GalNAcbeta1-3Galalpha1-3 (GalNAcbeta1-4Galbeta1-4 GlcNAcbeta1-6)Galbeta1-4Glcbeta-Cer (dashed line)
- Galalpha1-3(NeuAcalpha2-3 Galbeta1-4GlcNAcbeta1-6) Galbeta1-4Glcbeta-Cer => GalNAcbeta1-3Galalpha1-3 (NeuAcalpha2-3Galbeta1-4 GlcNAcbeta1-6)Galbeta1-4Glcbeta-Cer (dashed line)
- Galalpha1-3(NeuAcalpha2-3 Galbeta1-4GlcNAcbeta1-6) Galbeta1-4Glcbeta-Cer => GalNAcbeta1-3Galalpha1-3 (GalNAcbeta1-4Galbeta1-4 GlcNAcbeta1-6)Galbeta1-4Glcbeta-Cer (dashed line)
- Galalpha1-3Galalpha 1-3Galbeta1-4Glcbeta-Cer => GalNAcbeta1-3Galalpha1-3 Galalpha1-3Galbeta1-4 Glcbeta-Cer (dashed line)
- Galalpha1-3Galalpha 1-3Galbeta1-4Glcbeta-Cer => Galbeta1-4GlcNAcbeta1-3 Galalpha1-3Galbeta1-4 Glcbeta-Cer (dashed line)
- Galalpha1-3Galalpha 1-3Galbeta1-4Glcbeta-Cer => Fucalpha1-3GlcNAcbeta1-3 Galalpha1-3Galbeta1-4 Glcbeta-Cer (dashed line)
- Galalpha1-3Galalpha 1-3Galbeta1-4Glcbeta-Cer => GlcNAcbeta1-3Galalpha1-3 (GalNAcbeta1-4)Galbeta1-4 Glcbeta-Cer (dashed line)
- Galbeta1-4GlcNAcbeta1-3 Galalpha1-3Galbeta1-4 Glcbeta-Cer => NeuAcalpha1-3Galbeta1-4 GlcNAcbeta1-3Galalpha1-3 Galbeta1-4Glcbeta-Cer (dashed line)
- Galbeta1-4GlcNAcbeta1-3 Galalpha1-3Galbeta1-4 Glcbeta-Cer => Galbeta1-4(Fucalpha1-3) GlcNAcbeta1-3Galalpha1-3 Galbeta1-4Glcbeta-Cer (dashed line)
- Galbeta1-4GlcNAcbeta1-3 Galalpha1-3Galbeta1-4 Glcbeta-Cer => Galbeta1-4GlcNAcbeta1-3 Galalpha1-3(GalNAcbeta1-4) Galbeta1-4Glcbeta-Cer (dashed line)
- NeuAcalpha1-3Galbeta1-4 GlcNAcbeta1-3Galalpha1-3 Galbeta1-4Glcbeta-Cer => NeuAcalpha1-3Galbeta1-4 GlcNAcbeta1-3Galalpha1-3 (GalNAcbeta1-4)Galbeta1-4Glcbeta-Cer (dashed line)
- NeuAcalpha1-3Galbeta1-4 GlcNAcbeta1-3Galalpha1-3 Galbeta1-4Glcbeta-Cer => NeuAcalpha2-3Galbeta1-4 (Fucalpha1-3)GlcNAcbeta1-3 Galalpha1-3Galbeta1-4Glcbeta-Cer (dashed line)
- NeuAcalpha1-3Galbeta1-4 GlcNAcbeta1-3Galalpha1-3 (GalNAcbeta1-4)Galbeta1-4Glcbeta-Cer => NeuAcalpha2-3Galbeta1-4 (Fucalpha1-3)GlcNAcbeta1-3 Galalpha1-3(GalNAcbeta1-4) Galbeta1-4Glcbeta-Cer (dashed line)
- NeuAcalpha2-3Galbeta1-4 (Fucalpha1-3)GlcNAcbeta1-3 Galalpha1-3Galbeta1-4Glcbeta-Cer => NeuAcalpha2-3Galbeta1-4 (Fucalpha1-3)GlcNAcbeta1-3 Galalpha1-3(GalNAcbeta1-4) Galbeta1-4Glcbeta-Cer (dashed line)
- Galbeta1-4(Fucalpha1-3) GlcNAcbeta1-3Galalpha1-3 Galbeta1-4Glcbeta-Cer => NeuAcalpha2-3Galbeta1-4 (Fucalpha1-3)GlcNAcbeta1-3 Galalpha1-3Galbeta1-4Glcbeta-Cer (dashed line)
- Galbeta1-4(Fucalpha1-3) GlcNAcbeta1-3Galalpha1-3 Galbeta1-4Glcbeta-Cer => Galbeta1-4(Fucalpha1-3) GlcNAcbeta1-3Galalpha1-3 (GalNAcbeta1-4)Galbeta1-4Glcbeta-Cer (dashed line)
- Galbeta1-4(Fucalpha1-3) GlcNAcbeta1-3Galalpha1-3 (GalNAcbeta1-4)Galbeta1-4Glcbeta-Cer => NeuAcalpha2-3Galbeta1-4 (Fucalpha1-3)GlcNAcbeta1-3 Galalpha1-3(GalNAcbeta1-4) Galbeta1-4Glcbeta-Cer (dashed line)
- Galbeta1-4GlcNAcbeta1-3 Galalpha1-3(GalNAcbeta1-4) Galbeta1-4Glcbeta-Cer => NeuAcalpha1-3Galbeta1-4 GlcNAcbeta1-3Galalpha1-3 (GalNAcbeta1-4)Galbeta1-4Glcbeta-Cer (dashed line)
- Galbeta1-4GlcNAcbeta1-3 Galalpha1-3(GalNAcbeta1-4) Galbeta1-4Glcbeta-Cer => Galbeta1-4(Fucalpha1-3) GlcNAcbeta1-3Galalpha1-3 (GalNAcbeta1-4)Galbeta1-4Glcbeta-Cer (dashed line)
- Fucalpha1-3GlcNAcbeta1-3 Galalpha1-3Galbeta1-4 Glcbeta-Cer => Galbeta1-4(Fucalpha1-3) GlcNAcbeta1-3Galalpha1-3 Galbeta1-4Glcbeta-Cer (dashed line)
- Fucalpha1-3GlcNAcbeta1-3 Galalpha1-3Galbeta1-4 Glcbeta-Cer => Fucalpha1-3GlcNAcbeta1-3 Galalpha1-3(GalNAcbeta1-4) Galbeta1-4Glcbeta-Cer (dashed line)
- Fucalpha1-3GlcNAcbeta1-3 Galalpha1-3(GalNAcbeta1-4) Galbeta1-4Glcbeta-Cer => Galbeta1-4(Fucalpha1-3) GlcNAcbeta1-3Galalpha1-3 (GalNAcbeta1-4)Galbeta1-4Glcbeta-Cer (dashed line)
- GlcNAcbeta1-3Galalpha1-3 (GalNAcbeta1-4)Galbeta1-4 Glcbeta-Cer => Galbeta1-4GlcNAcbeta1-3 Galalpha1-3(GalNAcbeta1-4) Galbeta1-4Glcbeta-Cer (dashed line)
- GlcNAcbeta1-3Galalpha1-3 (GalNAcbeta1-4)Galbeta1-4 Glcbeta-Cer => Fucalpha1-3GlcNAcbeta1-3 Galalpha1-3(GalNAcbeta1-4) Galbeta1-4Glcbeta-Cer (dashed line)
- Galalpha1-3(GalNAcbeta1-4) Galbeta1-4Glcbeta-Cer => GlcNAcbeta1-3Galalpha1-3 (GalNAcbeta1-4)Galbeta1-4 Glcbeta-Cer (dashed line)
- 435 => Galalpha1-3(GlcNAcbeta1-6) Galbeta1-4Glcbeta-Cer (dashed line)
- 435 => 433 (dashed line)
- 433 => Galalpha1-3(Galbeta1-4 GlcNAcbeta1-6)Galbeta1-4 Glcbeta-Cer (dashed line)
- 433 => 432 (dashed line)
- 433 => 431 (dashed line)
- 432 => Galalpha1-3(GalNAcbeta1-4 Galbeta1-4GlcNAcbeta1-6) Galbeta1-4Glcbeta-Cer (dashed line)
- 432 => 428 (dashed line)
- 428 => GalNAcbeta1-3Galalpha1-3 (GalNAcbeta1-4Galbeta1-4 GlcNAcbeta1-6)Galbeta1-4Glcbeta-Cer (dashed line)
- 431 => Galalpha1-3(NeuAcalpha2-3 Galbeta1-4GlcNAcbeta1-6) Galbeta1-4Glcbeta-Cer (dashed line)
- 431 => 428 (dashed line)

Members (1): B3GALT5

Compounds: iGB5, GalNAcbeta1-3Galalpha1-3 (Galbeta1-4GlcNAcbeta1-6) Galbeta1-4Glcbeta-Cer, 417, Galalpha1-3Galbeta1-3 GalNAcbeta1-3Galalpha1-3 Galbeta1-4Glcbeta-Cer, iGB4, Cytolipin R, Galbeta1-3GalNAcbeta1-3 Galalpha1-3Galbeta1-4 Glcbeta-Cer, iGB3, NeuAcα2-IGB5, NeuAcalpha2-3Galbeta1-3 GalNAcbeta1-3Galalpha1-3 Galbeta1-4Glcbeta-Cer, Galalpha1-3(GalNAcbeta1-4 Galbeta1-4GlcNAcbeta1-6) Galbeta1-4Glcbeta-Cer, HSO3-3Galbeta1-3GalNAcbeta1-3 Galalpha1-3Galbeta1-4Glcbeta-Cer, LacCer, Galalpha1-3(Fucalpha1-2) Galbeta1-3GalNAcbeta1-3 Galalpha1-3Galbeta1-4Glcbeta-Cer, HSO3-3GalNAcbeta1-3 Galalpha1-3Galbeta1-4 Glcbeta-Cer, GalNAcalpha1-3GalNAcbeta1-3 Galalpha1-3(GlcNAcbeta1-6) Galbeta1-4Glcbeta-Cer, Forssman-like iGb4, Fucalpha1-2Galbeta1-3 GalNAcbeta1-3Galalpha1-3 Galbeta1-4Glcbeta-Cer, 428, NeuAcalpha1-3Galbeta1-4 GlcNAcbeta1-3Galalpha1-3 Galbeta1-4Glcbeta-Cer, Galalpha1-3(NeuAcalpha2-3 Galbeta1-4GlcNAcbeta1-6) Galbeta1-4Glcbeta-Cer, Fucalpha1-3GlcNAcbeta1-3 Galalpha1-3(GalNAcbeta1-4) Galbeta1-4Glcbeta-Cer, Galbeta1-4GlcNAcbeta1-3 Galalpha1-3(GalNAcbeta1-4) Galbeta1-4Glcbeta-Cer, Galbeta1-4(Fucalpha1-3) GlcNAcbeta1-3Galalpha1-3 Galbeta1-4Glcbeta-Cer, GalNAcbeta1-3Galalpha1-3 (NeuAcalpha2-3Galbeta1-4 GlcNAcbeta1-6)Galbeta1-4Glcbeta-Cer, GalNAcbeta1-3Galalpha1-3 (GalNAcbeta1-4Galbeta1-4 GlcNAcbeta1-6)Galbeta1-4Glcbeta-Cer, GalNAcalpha1-3GalNAcbeta1-3 Galalpha1-3(Galbeta1-4 GlcNAcbeta1-6)Galbeta1-4Glcbeta-Cer, NeuAcalpha1-3Galbeta1-4 GlcNAcbeta1-3Galalpha1-3 (GalNAcbeta1-4)Galbeta1-4Glcbeta-Cer, NeuAcalpha2-3Galbeta1-4 (Fucalpha1-3)GlcNAcbeta1-3 Galalpha1-3Galbeta1-4Glcbeta-Cer, NeuAcalpha2-3Galbeta1-4 (Fucalpha1-3)GlcNAcbeta1-3 Galalpha1-3(GalNAcbeta1-4) Galbeta1-4Glcbeta-Cer, Galbeta1-4(Fucalpha1-3) GlcNAcbeta1-3Galalpha1-3 (GalNAcbeta1-4)Galbeta1-4Glcbeta-Cer, GalNAcalpha1-3GalNAcbeta1-3 Galalpha1-3(GalNAcbeta1-4 Galbeta1-4GlcNAcbeta1-6)Galbeta1-4Glcbeta-Cer, NeuAcalpha2-3(GalNAcbeta1-4) Galbeta1-4GlcNAcbeta1-6 (GalNAcbeta1-3Galalpha1-3)Galbeta1-4Glcbeta-Cer, GalNAcalpha1-3GalNAcbeta1-3 Galalpha1-3(NeuAcalpha2-3 Galbeta1-4GlcNAcbeta1-6)Galbeta1-4Glcbeta-Cer, GalNAcalpha1-3GalNAcbeta1-3 Galalpha1-3(NeuAcalpha2-3 (GalNAcbeta1-4)Galbeta1-4 GlcNAcbeta1-6)Galbeta1-4Glcbeta-Cer, Galalpha1-3(Galbeta1-4 GlcNAcbeta1-6)Galbeta1-4 Glcbeta-Cer, 432, GalNAcbeta1-3Galalpha1-3 (GlcNAcbeta1-6)Galbeta1-4 Glcbeta-Cer, 431, GalNAcbeta1-3Galalpha1-3 Galalpha1-3Galbeta1-4 Glcbeta-Cer, Galbeta1-4GlcNAcbeta1-3 Galalpha1-3Galbeta1-4 Glcbeta-Cer, Fucalpha1-3GlcNAcbeta1-3 Galalpha1-3Galbeta1-4 Glcbeta-Cer, GlcNAcbeta1-3Galalpha1-3 (GalNAcbeta1-4)Galbeta1-4 Glcbeta-Cer, Galalpha1-3Galalpha 1-3Galbeta1-4Glcbeta-Cer, Galalpha1-3(GalNAcbeta1-4) Galbeta1-4Glcbeta-Cer, Fucalpha1-2Galalpha 1-3Galbeta1-4Glcbeta-Cer, Galalpha1-3(Fucalpha1-2) Galbeta1-4Glcbeta-Cer, Galalpha1-3(GlcNAcbeta1-6) Galbeta1-4Glcbeta-Cer, 433, 435

This is the pathway: Isoglobo series sphingolipids
Homo sapiens pathway, WikiPathways WP5311
Classified as: lipid metabolic pathway; sphingolipid metabolic pathway

Isoglobo pathway in its entirety from SphinGOMAP.

Solid conversion arrows are documented according to Sphingomap. 
Dotted conversions are hypothetical, either not occurring or undocumented (Sphingomap details all possible permutations of a pathway to the final glycolipid).

Numbers represent the sphingomap IDs, to be converted.
Metabolites coloured red are not yet in LIPIDMAPS

Metabolites with a dotted box are hypothetical. These may or may not exist on the pathway to the final product as several different routes could occur.

Linked pathways: Glycosphingolipid metabolism
Diagram labels: Enzyme is thought not to be active in humans
Notes on components:
- iGB5: Galβ1-3GalNAcβ1-3Galα1-3Galβ1-4Glcβ-Cer
- α1–3GalT: iGb3 synthase
- α1–3GalT: "Enzyme is not thought to be active in humans, [...], the human iGb3 synthase gene contains several mutations that render its product nonfunctional,([PMID:18630988]) and this has been supported by in vitro assays.(PMID:20206917])". Source: PMID 21942574
- iGB3: Galα1–4Galβ1–4Glcβ1Cer
- NeuAcα2-IGB5: NeuAcα2-6Galβ1-3GalNAcβ1-3Galα1-3Galβ1-4Glcβ-Cer
- β3GalNAcT: AKA 3-N-acetylgalactosaminyltransferase [PMID:17212986]
- β3GalT-V (B3GALT5): AKA β3-Galactosyltransferase (β3GalT) , B3GALT5
- β3GalT-V (B3GALT5): Annotation based on Book chapter, DOI: 10.1007/978-4-431-67877-9_6
- Fucalpha1-2Galalpha 1-3Galbeta1-4Glcbeta-Cer: Sphingolipid ID 411
Literature for components:
- β3GalNAcT: PMID 17212986
References:
- Ronak Y Patel et al. (2007) Fold-recognition and comparative modeling of human beta3GalT I, II, IV, V and VI and beta3GalNAcT I: prediction of residues conferring acceptor substrate specificity J Mol Graph Model .. PMID 17212986
- Merril AH Jr (2005) SphinGOMAP--a web-based biosynthetic pathway map of sphingolipids and glycosphingolipids. Glycobiology. PMID 15938018
- Alfred H. Merrill, Jr. (2011) Sphingolipid and Glycosphingolipid Metabolic Pathways in the Era of Sphingolipidomics Chem Rev.. PMID 21942574